Relations of Homo sapiens ANXA2P1 in Comparative Toxicogenomics Database, through Pathway Commons
Pathway Commons computed the links between genes from records about chemicals. Many just mean that two genes share a chemical or a treatment in the cited papers.

ANXA2P1 has its expression controlled by NOG [PMID 27188386].
ANXA2P1 is affected by aflatoxin B1 [PMID 27153756]; bisphenol A [PMID 29275510]; cadmium atom [PMID 24376830]; chloropicrin [PMID 26352163]; cisplatin [PMID 27392435]; cobalt dichloride [PMID 19376846]; cyclosporin A [PMID 20106945, 22147139]; dorsomorphin [PMID 27188386]; hydrogen peroxide [PMID 21179406]; phenylmercury acetate [PMID 26272509, 27188386]; sunitinib [PMID 31533062]; trichostatin A [PMID 24935251, 26272509, 27188386]; valproic acid [PMID 19101580, 24935251]; vorinostat [PMID 27188386].